# acetyl-CoA:pseudotropine O-acetyltransferase
KEGG reaction R06736

Equation
Acetyl-CoA + Pseudotropine <=> CoA + Acetylpseudotropine

Compounds
  CoA (C00010, C21H36N7O16P3S)
  Acetyl-CoA (C00024, C23H38N7O17P3S)
  Pseudotropine (C02066, C8H15NO)
  Acetylpseudotropine (C12453, C10H17NO2)

Substrate-product pairs
  CoA / Acetyl-CoA (RC00004)
  Pseudotropine / Acetylpseudotropine (RC00055)

Pathways
  Tropane, piperidine and pyridine alkaloid biosynthesis (map00960)

Enzymes
  pseudotropine acyltransferase (EC 2.3.1.186)
